Reaction class: C1b-C2b:*-*:C5a+C6a-C2c+C6a; C5a-C2c:*-*:C1b+C6a+O5a-C2b+C6a+O1a
KEGG reaction class RC01564 (atom-type changes at the reaction centre, the different atoms and the matched atoms)

Substrate-product pairs
Oxaloacetate / 2-Hydroxyethylenedicarboxylate

Reactions
Oxaloacetate <=> 2-Hydroxyethylenedicarboxylate (R00363)
